AMOTL2: pathway-derived functional interactions
Reactome functional interaction network. Organism: Homo sapiens.

- AMOTL2 acts on [activation, same complex, shared input] WWTR1, YAP1.
- AMOTL2 acts on [activation] LATS2, MOB1A, MOB1B.
- AMOTL2 is acted on by [expression control] E2F1, EP300, ESR1, GATA2, TAF1, TCF7L2, TFAP2C.